Data on one enzyme class from the literature (BRENDA) (part 2 of 3)
Reaction: GTP + H2O = GDP + phosphate

Nair, K.S.; Mendez, A.; Blumer, J.B.; Rosenzweig, D.H.; Slepak, V.Z. The presence of a Leu-Gly-Asn repeat-enriched protein (LGN), a putative binding partner of transducin, in ROD photoreceptors (2005), Invest. Ophthalmol. Vis. Sci., 46, 383-389.
Organisms: Bos taurus, Mus musculus
Natural substrates and products: GTP + H2O -> GDP + phosphate [Mus musculus, Bos taurus]
Inhibitors (-): Leu-Gly-Asn repeat-enriched protein (LGN protein, GDP dissociation inhibitor, GDI, binds to the alpha subunit of transducin in the GDP-bound state) [Bos taurus, Mus musculus]
Source tissue: retina [Mus musculus, Bos taurus]
Subunits: heterotrimer (Galpha subunit, GDP-bound inactive, GTP-bound active and betagamma dimer) [Mus musculus, Bos taurus]

Kerov, V.; Chen, D.; Moussaif, M.; Chen, Y.J.; Chen, C.K.; Artemyev, N.O. Transducin activation state controls its light-dependent translocation in rod photoreceptors (2005), J. Biol. Chem., 280, 41069-41076.
Organisms: Mus musculus
Natural substrates and products: GTP + H2O -> GDP + phosphate
Activators (+): RGS9
kcat: 0.0018 s-1 for GTP (GtalphaQ200L); 0.019 s-1 for GTP (Gtalpha)
Localisation: photoreceptor inner segment (light-dependent localizations of the transducin-alpha subunit Gtalpha); photoreceptor outer segment (light-dependent localizations of the transducin-alpha subunit Gtalpha)
Source tissue: outer nuclear layer (light-dependent localizations of the transducin-alpha subunit Gtalpha); outer plexiform layer (light-dependent localizations of the transducin-alpha subunit Gtalpha); retinal rod
Variants: GtalphaQ200L (GTPase-deficient mutant)
Subunits: heterotrimer (Galpha subunit, GDP-bound inactive, GTP-bound active and betagamma dimer)
Cloning: pBRH Gtalpha transgenic construct containing the mouse Gtalpha genomic sequence flanked by the mouse opsin promoter fragment and the polyadenylation signal, EE-tagged

Kerov, V.S.; Natochin, M.; Artemyev, N.O. Interaction of transducin-alpha with LGN, a G-protein modulator expressed in photoreceptor cells (2005), Mol. Cell. Neurosci., 28, 485-495.
Organisms: Mus musculus
Natural substrates and products: GTP + H2O -> GDP + phosphate
Activators (+): AGS3 protein (G-protein signaling modulator 1, GPSM1, Human Genome Organization nomenclature); LGN protein (G-protein signaling modulator 2, GPSM2, Human Genome Organization nomenclature)
Localisation: photoreceptor inner segment (light-dependent localization of transducin, colocalization of Gtalpha and LGN); photoreceptor outer segment (light-dependent localization of transducin, colocalization of Gtalpha and LGN)
Source tissue: retina
Subunits: heterotrimer (Galpha subunit, GDP-bound inactive, GTP-bound active and betagamma dimer)

Clark, M.A.; Lambert, N.A. Endogenous regulator of G-protein signaling proteins regulate the kinetics of Galphaq/11-mediated modulation of ion channels in central nervous system neurons (2006), Mol. Pharmacol., 69, 1280-1287.
Organisms: Rattus norvegicus
Natural substrates and products: GTP + H2O -> GDP + phosphate
Activators (+): RGS (regulator of G-protein signaling)
Source tissue: neuron (cerebellar granule neuron)
Subunits: heterotrimer (Galpha subunit, GDP-bound inactive, GTP-bound active and betagamma dimer)
Cloning: expressed in HEK-293T cells; Galpha subunit is subcloned into pcDNA3.1+

Barren, B.; Natochin, M.; Artemyev, N.O. Mutation R238E in transducin-alpha yields a GTPase and effector-deficient, but not dominant-negative, G-protein alpha-subunit (2006), Mol. Vis., 12, 492-498.
Organisms: Homo sapiens
Natural substrates and products: GTP + H2O -> GDP + phosphate
Activators (+): RGS16 protein; RGS9d protein
Localisation: outer membrane (outer rod segment membrane)
Source tissue: retinal rod
Variants: R238E (mutant, reported to be a dominant-negative inhibitor of the rhodopsin-transducin-PDE visual system)
Subunits: heterotrimer (Galpha subunit, GDP-bound inactive, GTP-bound active and betagamma dimer)
Cloning: Gtalpha and GtalphaR238E for expression in Escherichia coli strains DH5alpha and BL21(DE3)
Purification: using Ni-NTA His-binding affinity chromatography and a Mono Q column
Application: drug development (mutants of transducin represent a major tool in designing potential therapeutical strategies for a group of visual diseases)

Pina, A.L.; Baumert, U.; Loyer, M.; Koenekoop, R.K. A three base pair deletion encoding the amino acid (lysine-270) in the alpha-cone transducin gene (2004), Mol. Vis., 10, 265-271.
Organisms: Homo sapiens
Natural substrates and products: GTP + H2O -> GDP + phosphate
Subunits: heterotrimer (Galpha subunit, GDP-bound inactive, GTP-bound active and betagamma dimer)
Application: medicine (mutations in the gene for the alpha-subunit of cone transducin, GNAT2, cause cone-rod degeneration, CRD)

Thomas, C.J.; Du, X.; Li, P.; Wang, Y.; Ross, E.M.; Sprang, S.R. Uncoupling conformational change from GTP hydrolysis in a heterotrimeric G protein alpha-subunit (2004), Proc. Natl. Acad. Sci. USA, 101, 7560-7565.
Organisms: Mammalia
Natural substrates and products: GTP + H2O -> GDP + phosphate
Metals and ions: Mg2+
Activators (+): RGS4
Variants: G202A (mutation of Galphai1 accelerates the rates of GTP hydrolysis and conformational change); G202A, K180P (mutations of Galphai1 accelerate the rates of GTP hydrolysis); K180A (mutant of Galphai1, rate of GTP hydrolysis similar to wild-type); K180P (mutation of Galphai1 increases the rate of conformational change and decreases the rates of GTP hydrolysis)
Subunits: heterotrimer (Galpha subunit, GDP-bound inactive, GTP-bound active and betagamma dimer)
pH optimum: 8 (single-turnover GTPase assay)
Crystal structure: crystal structure of mutant K180P-Galphai1 bound to a GTP analog
Cloning: into vector for expression in Escherichia coli
Purification: using a Ni-NTA column

Digby, G.J.; Lober, R.M.; Sethi, P.R.; Lambert, N.A. Some G protein heterotrimers physically dissociate in living cells (2006), Proc. Natl. Acad. Sci. USA, 21, 17789-17794.
Organisms: Homo sapiens
Natural substrates and products: GTP + H2O -> GDP + phosphate
Localisation: plasma membrane
Source tissue: HEK-293 cell
Variants: CFP-TM-Galpha (consists of a cleavable signal peptide from human growth hormone, enhanced CFP, the amino-terminal amino acids of the rat mu-opioid receptor, including TM1 and intracellular loop1, and the human Galpha subunit); CFP-TM-Galphai3 (C to G mutation at the -4 position to render them insensitive to PTX-mediated ADP-ribosylation); CFP-TM-GalphaoA (C to G mutation at the -4 position to render them insensitive to PTX-mediated ADP-ribosylation); CFP-TM-GalphaQ205L (active mutant); CFP-TM-Galphasq5 (the five aminoacids normally found in the carboxyl terminus of Galphas, QYELL, are replaced with those normally found in the carboxy terminus of Galphaq, EYNLV)
Subunits: heterotrimer (Galpha subunit, GDP-bound inactive, GTP-bound active and betagamma dimer)
Cloning: into pcDNA3.1 vector for transfection of HEK-293 cells

De Vendittis, E.; Adinolfi, B.S.; Amatruda, M.R.; Raimo, G.; Masullo, M.; Bocchini, V. The A26G replacement in the consensus sequence A-X-X-X-X-G-K-[T,S] of the guanine nucleotide binding site activates the intrinsic GTPase of the elongation factor 2 from the archaeon Sulfolobus solfataricus (1999), Eur. J. Biochem., 262, 600-605.
Organisms: Saccharolobus solfataricus
Natural substrates and products: GTP + H2O => GDP + phosphate
Activators (+): ethylene glycol; GTPase activity is stimulated by ribosomes
Inhibitors (-): GDP (competitive inhibition)
Ki: 0.0003 mM for GDP (SsEF-2, 40% glycol); 0.0005 mM for GDP (A26GSsEF-2, 40% glycol); 0.0074 mM for GDP (A26GSsEF-2, 0% glycol)
KM: 0.0008 mM for GTP (A26GSsEF-2, 40% glycol); 0.001 mM for GTP (SsEF-2, 40% glycol); 0.0055 mM for GTP (A26GSsEF-2, 10% glycol); 0.0096 mM for GTP (SsEF-2, 10% glycol); 0.0194 mM for GTP (A26GSsEF-2, 0% glycol)
kcat: 0.2 s-1 for GTP (SsEF-2, 10% glycol); 1.9 s-1 for GTP (SsEF-2, 40% glycol); 7.2 s-1 for GTP (A26GSsEF-2, 10% glycol); 8 s-1 for GTP (A26GSsEF-2, 0% glycol); 9.9 s-1 for GTP (A26GSsEF-2, 40% glycol)
Localisation: ribosome
Variants: A26G (mutant, rate of poly(U)-directed poly(Phe) synthesis and the ribosome-dependent GTPase activity are decreased, the catalytic efficiency of the intrinsic SsEF-2 GTPase triggered by ethylene glycol is enhanced)
pH optimum: 7.5 (activity assay)
Temperature optimum: 60 °C (activity assay)
Cloning: into the pT7-7 vector for expession in Escherichia coli JM109DE3 cells

Raimo, G.; Masullo, M.; Bocchini, V. Studies on the polypeptide elongation factor 2 from Sulfolobus solfataricus. Interaction with guanosine nucleotides and GTPase activity stimulated by ribosomes (1995), J. Biol. Chem., 270, 21082-21085.
Organisms: Saccharolobus solfataricus
Natural substrates and products: GTP + H2O => GDP + phosphate
Activators (+): GTPase activity is stimulated by ribosomes up to 2000fold
Inhibitors (-): GDP (competitive inhibition); Gpp(NH)p (competitive inhibition)
KM: 0.008 mM for GTP (50°C); 0.009 mM for GTP (60°C); 0.01 mM for GTP (70°C); 0.011 mM for GTP (75°C); 0.013 mM for GTP (80°C); 0.032 mM for GTP (87°C); 0.148 mM for GTP (91°C)
kcat: 0.2 s-1 for GTP (50°C); 0.8 s-1 for GTP (60°C); 1.7 s-1 for GTP (70°C); 2.7 s-1 for GTP (75°C); 3.5 s-1 for GTP (80°C); 6.2 s-1 for GTP (87°C); 8.8 s-1 for GTP (91°C)
Localisation: ribosome
pH optimum: 7.8
Temperature optimum: 80 °C
Storage: -20°C, Tris-HCl buffer, pH 7.8, 10 mM MgCl2, 50% v/v glycerol
Purification: purified from Sulfolobus solfataricus

Layden, B.T.; Saengsawang, W.; Donati, R.J.; Yang, S.; Mulhearn, D.C.; Johnson, M.E.; Rasenick, M.M. Structural model of a complex between the heterotrimeric G protein, Gsalpha, and tubulin (2008), Biochim. Biophys. Acta, 1783, 964-973.
Organisms: Bos taurus
Activators (+): tubulin (direct transfer of GTP)
Subunits: domain alpha2-4 and domain alpha3-beta5 are important for interaction with tubulin

Wu, G. Regulation of the trafficking and function of G protein-coupled receptors by Rab1 GTPase in cardiomyocytes (2008), Methods Enzymol., 438, 227-238.
Organisms: Mus musculus
Natural substrates and products: GTP + H2O => GDP + phosphate
Localisation: endoplasmic reticulum; Golgi apparatus
Source tissue: cardiac myocyte
Variants: Rab1aN124I (guanine nucleotide binding-deficient mutant)
Cloning: Rab1a is cloned from a mouse cardiac cDNA library, adenoviruses expressing FLAG-Rab1a are generated for infection of rat ventricular myocytes

Shen, Y.; Han, Y.J.; Kim, J.I.; Song, P.S. Arabidopsis nucleoside diphosphate kinase-2 as a plant GTPase activating protein (2008), BMB Rep., 41, 645-650.
Organisms: Arabidopsis thaliana
Substrates and products: GTP + H2O -> GDP + phosphate (assay at pH 7.8, 30°C, 30 min)

Smith, B.; Hill, C.; Godfrey, E.L.; Rand, D.; van den Berg, H.; Thornton, S.; Hodgkin, M.; Davey, J.; Ladds, G. Dual positive and negative regulation of GPCR signaling by GTP hydrolysis (2009), Cell. Signal., 21, 1151-1160.
Organisms: Saccharomyces pombe
Substrates and products: GTP + H2O -> GDP + phosphate
Activators (+): regulator of G protein signaling protein (Gpa1 signaling potentiated by high stimulation)
Inhibitors (-): regulator of G protein signaling protein (Gpa1 signaling suppressed by low stimulation)
Variants: G223S (blocked interaction with regulator of G-protein signaling protein); Q244L (decreased GTPase activity)

Preuss, I.; Kurig, B.; Nuernberg, B.; Orth, J.H.; Aktories, K. Pasteurella multocida toxin activates Gbetagamma dimers of heterotrimeric G proteins (2009), Cell. Signal., 21, 551-558.
Organisms: Homo sapiens, Mus musculus
Substrates and products: GTP + H2O -> GDP + phosphate [Mus musculus]
Activators (+): Pasteurella multocida toxin [Homo sapiens]; Pasteurella multocida toxin (dependent on cycling of G betagamma-subunits) [Mus musculus]; phenylephrine [Mus musculus]
Inhibitors (-): YM-254890 [Mus musculus]
Source tissue: HEK-293 cell [Homo sapiens]; MEF cell [Mus musculus]
Variants: G208A (mutant of G alphaQ, unable to release G betagamma-subunits) [Mus musculus]; I25A/E26A (mutant of G alphaQ, lost ability to bind the G betagamma-subunits) [Mus musculus]

Dave, R.H.; Saengsawang, W.; Yu, J.Z.; Donati, R.; Rasenick, M.M. Heterotrimeric G-proteins interact directly with cytoskeletal components to modify microtubule-dependent cellular processes (2009), Neurosignals, 17, 100-108.
Organisms: Homo sapiens, Mus musculus, Rattus norvegicus
Activators (+): tubulin binds to G beta1gamma1, promotes microtubule stability [Homo sapiens]; tubulin binds to Gs alpha [Rattus norvegicus]
Inhibitors (-): tubulin binds to Gs alpha, Gi alpha1 and Gq alpha, destabilize microtubules [Homo sapiens]
Localisation: cytosol [Homo sapiens]; membrane (lipid rafts) [Mus musculus, Homo sapiens, Rattus norvegicus]
Source tissue: brain [Mus musculus]; brain (synaptic membrane) [Rattus norvegicus]; HeLa cell [Homo sapiens]; monocyte [Homo sapiens]; neuron (neonatal neuron) [Mus musculus]

Orth, J.H.; Preuss, I.; Fester, I.; Schlosser, A.; Wilson, B.A.; Aktories, K. Pasteurella multocida toxin activation of heterotrimeric G proteins by deamidation (2009), Proc. Natl. Acad. Sci. USA, 106, 7179-7184.
Organisms: Homo sapiens, Mus musculus
Substrates and products: GTP + H2O -> GDP + phosphate (assay at pH 7.5, 15 mM MgCl) [Homo sapiens]
Activators (+): Pasteurella multocida toxin [Mus musculus]
Inhibitors (-): Pasteurella multocida toxin (deamidates glutamine-205 of G alphaI2 to glutamic acid, inhibits intrinsic GTPase activity, causes persistent activation of the G protein) [Homo sapiens]
Source tissue: HEK-293 cell [Homo sapiens]; MEF cell [Mus musculus]
Variants: Q209E (increase of enzyme activity) [Mus musculus]; Q209L (increase of enzyme activity) [Mus musculus]; R183C (increase of enzyme activity) [Mus musculus]
pH optimum: 7.5 (assay at) [Homo sapiens]
Cloning: expression in Escherichia coli [Homo sapiens]

Kamitani, S.; Ao, S.; Toshima, H.; Tachibana, T.; Hashimoto, M.; Kitadokoro, K.; Fukui-Miyazaki, A.; Abe, H.; Horiguchi, Y. Enzymatic actions of Pasteurella multocida toxin detected by monoclonal antibodies recognizing the deamidated alpha subunit of the heterotrimeric GTPase Gq (2011), FEBS J., 278, 2702-2712.
Organisms: Pasteurella multocida
Function: physiological function (the virulence factor and highly potent mitogen Pasteurella multocida toxin, PMT, exhibits its toxic activity through activation of heterotrimeric GTPase-dependent pathways, by deamidating a glutamine residue in the alpha subunit of these GTPases via its C-terminal C3 domain, mechanism, overview. Galpha11 and Galphaq are substrates for PMT. C-PMT deamidates Galphaq at least tenfold more efficiently than the full-length PMT. Mutant PMT C1165S is not active on the GTPases, while the mutant C-terminal part of PMT C1159S deamidates Gai/q)
Variants: Q209E (a Galphaq mutant, constructed for rasing of antibodies that specifically detect PMT-deaminated GTPase Galphaq)
Cloning: Expression of the N-terminally His6-tagged mutant Galphai/q chimeric gene, in which the native N-terminus of Galphaq is replaced with that of Galphai1, the gene also posseses a TEV cleavage site, amino acids 1-28 of rat Galphai1, a linker of Arg and Ser, and the 37-359 amino acid region of mouse Galphaq, expression of recombinant wild-type Galphaq and Galphaq mutant Q209E in Mus musculus Galphaq/11-deficient embryonic fibroblasts, Swiss3T3 cells, expression of alpha subunit cDNAs of heterotrimeric GTPases, Gs, Gi-2, G13 and G11 in human 293T cells

Anantharaman, V.; Abhiman, S.; de Souza, R.F.; Aravind, L. Comparative genomics uncovers novel structural and functional features of the heterotrimeric GTPase signaling system (2011), Gene, 475, 63-78.
Organisms: Trichomonas vaginalis
Function: evolution (phylogenetic comparison of genes involved in the heterotrimeric G-proteins signaling system, detailed overview over eukaryotic lineages and structural similarities. Identification of heterotrimeric G-protein subunits, RGS domain proteins and 7TM receptors. Through much of eukaryotic evolution, cells contain both 7TM receptors that acted as GEFs and those as GAPs (with C-terminal RGS domains) for Galphas)

Kozasa, T.; Hajicek, N.; Chow, C.R.; Suzuki, N. Signalling mechanisms of RhoGTPase regulation by the heterotrimeric G proteins G12 and G13 (2011), J. Biochem., 150, 357-369.
Organisms: Caenorhabditis elegans, Drosophila melanogaster, Homo sapiens
Natural substrates and products: calcium-independent PKCtheta/delta is a potential downstream target of Galpha12 [Caenorhabditis elegans]; Galpha12 and Galpha13 couple with G-protein coupled receptors, GPCRs, for various ligands, e.g. angiotensin II, endothelin, thrombin, bombesin, thromboxane A2, sphingosine-1-phosphate, and lysophosphatidic acid. The coupling specificity between G12 and G13 is usually not strict and most of these ligands can activate both G12 and G13. The RH domain of PDZ-RhoGEF interacts with Galpha13 through multiple intermolecular interfaces. One point of contact is centred on an Ile-Ile-Gly motif found N-terminal to the RGS box. This motif forms multiple contacts with the alpha helical domain of Galpha13, and is conserved in other RH-RhoGEFs. Additionally, Galpha13 interacts with an acidic stretch of residues N-terminal to the core RGS box of PDZ-RhoGEF, overview [Homo sapiens]
Function: evolution (Galpha subunits are classified into four subfamilies, Gs, Gi, Gq and G12. Galpha12/13 and Galphaq are directly involved in the activation of RhoGTPases, molecular mechanisms for regulation of RhoGTPase activity through GPCR heterotrimeric G12/13-signalling pathways, overview. The G12/13-RH-RhoGEF signalling mechanism is well conserved over species) [Drosophila melanogaster, Homo sapiens, Caenorhabditis elegans]; malfunction (deletion of any component of the Galpha13-RhoGEF-RhoA-signalling pathway results in a similar phenotype consisting of embryonic lethality at the stage of gastrulation) [Drosophila melanogaster]; malfunction (overexpression of constitutively active Galpha12 or 13 induces several cellular effects which suggest stimulation of Rho activity in cells, such as formation of actin stress fibres or neurite retraction in neuronal cells. NIH3T3 transforming activity of constitutively active mutant of Galpha12 can be prevented by blocking its palmitoylation) [Homo sapiens]; Gbetagamma interacts with the N-terminal alpha helix of Galpha through one of the seven bladed propellers of the Gbeta subunit [Homo sapiens]; physiological function (the G12/13-RH-RhoGEF signalling mechanism is involved in critical steps for cell physiology and disease conditions, including embryonic development, oncogenesis and cancer metastasis. alpha Subunits of G12 or G13 interact with members of the RH domain containing guanine nucleotide exchange factors for Rho (RH-RhoGEF) family of proteins to directly connect G protein-mediated signalling and RhoGTPase signalling, G12/13-mediated signalling is one mechanism to regulate RhoGTPase activity in response to extracellular stimuli. Wild-type Galpha12 is the only Galpha subunit that acts as an oncogene in NIH3T3 cells) [Homo sapiens]; physiological function (the G12/13-RH-RhoGEF signalling mechanism is involved in critical steps for cell physiology and disease conditions. alpha Subunits of G12 or G13 interact with members of the RH domain containing guanine nucleotide exchange factors for Rho (RH-RhoGEF) family of proteins to directly connect G protein-mediated signalling and RhoGTPase signalling, G12/13-mediated signalling is one mechanism to regulate RhoGTPase activity in response to extracellular stimuli) [Drosophila melanogaster, Caenorhabditis elegans]
Source tissue: blood platelet [Homo sapiens]; both Galpha12 and Galpha13 are expressed ubiquitously [Homo sapiens]
Post-translational modification: lipoprotein (both Galpha12 and 13 are subjected to palmitoylation at cysteine residues near their N-terminus, palmitoylation of Galpha13 is required for its association with the plasma membrane and its ability to activate RhoA through p115RhoGEF. Palmitoylated Galpha12 but not Galpha13 localizes in lipid rafts) [Homo sapiens]; Galpha12 and Galpha13 are not myristoylated because they lack a glycine residue as the second amino acid residue [Homo sapiens]; phosphoprotein (phosphorylation of Galpha subunits is an important modification that regulates their function. Galpha12 is a substrate for phosphorylation by protein kinase C. Endogenous Ga12 in human platelets is phosphorylated within the first 50 N-terminal amino acid residues in response to PMA, thrombin and the TXA2 receptor agonist U46619. Phosphorylated Galpha12 loses its affinity for Gbetagamma, and the association with Gbetagamma reciprocally inhibits the phosphorylation of Ga12 by protein kinase C. Endogenous Galpha13 in platelets is phosphorylated in response to PMA, although not in vitro. PKC-mediated phosphorylation of Ga13 in cell might require additional factors) [Homo sapiens]
Subunits: heterotrimer [Homo sapiens]

Choudhury, S.R.; Westfall, C.S.; Laborde, J.P.; Bisht, N.C.; Jez, J.M.; Pandey, S. Two chimeric regulators of G-protein signaling (RGS) proteins differentially modulate soybean heterotrimeric G-protein cycle (2012), J. Biol. Chem., 287, 17870-17881.
Organisms: Glycine max
Natural substrates and products: GTP + H2O -> GDP + phosphate
Metals and ions: Mg2+ (required)
Activators (+): RGS1 protein (G-protein signaling proteins, RGS proteins, accelerate the inherent GTPase activity of Galpha proteins. The GTPase-accelerating activities of GmRGS1 and -2 differ for each GmGalpha. Differential effects of GmRGS1 and GmRGS2 on GmGalpha1-4 result from a single valine versus alanine difference. GmRGS protein sequence comparisons and expression pattern, overview); RGS2 protein (G-protein signaling proteins, RGS proteins, accelerate the inherent GTPase activity of Galpha proteins. The GTPase-accelerating activities of GmRGS1 and -2 differ for each GmGalpha. Differential effects of GmRGS1 and GmRGS2 on GmGalpha1-4 result from a single valine versus alanine difference. GmRGS protein sequence comparisons and expression pattern, overview)
KM: kinetics of 2'-/3'-O-N'-methylanthraniloyl-labeled GTP/GDP exchange for GmGalpha1-GmGalpha4, overview. GmGalpha1 and GmGalpha4 bind GTP more rapidly thanGmGalpha2 and GmGalpha3
Function: metabolism (complex regulation of the G-protein cycle in soybean and in other plants with expanded G-protein networks); physiological function (Galpha proteins regulate G-protein signaling working with RGS proteins)
Source tissue: expression patterns of GmGalpha1-4 are differentially regulated in different tissues of soybean and at various growth and development phases, e.g. during seed development and seed germination
Subunits: heterotrimer
pH optimum: 8 (assay at)
Temperature optimum: 20-25 °C (assay at)

Bisht, N.C.; Jez, J.M.; Pandey, S. An elaborate heterotrimeric G-protein family from soybean expands the diversity of plant G-protein networks (2011), New Phytol., 190, 35-48.
Organisms: Glycine max
Natural substrates and products: GTP + H2O -> GDP + phosphate; protein-protein interaction analysis between soybean G-protein subunits, overview. GmGalpha and GmGbeta interact in most of the possible combinations
Substrates and products: GTP + H2O -> GDP + phosphate (usage of fluorescence-labeled 4,4-difluoro-4-bora-3alpha,4alpha-diaza-s-indacene-GTP substrate for assays)
Metals and ions: Mg2+ (required)
Function: evolution (expression of four Galpha, four Gbeta, and two Ggamma proteins, expression profiles by quantitative PCR, the four Galpha proteins form two distinct groups based on their GTPase activity. The proteins interact in most of the possible combinations, with some degree of interaction specificity between duplicated gene pairs); metabolism (the Galpha proteins form an elaborate heterotrimeric G-protein network)
Localisation: plasma membrane (GmGalpha proteins)
Source tissue: leaf; expression of four Galpha, four Gbeta, and two Ggamma proteins, expression profiles by quantitative PCR during different developmental stages, overview. In general, the expression of G-protein genes is lower in roots than in aerial tissues. Except for GmGalpha4, which is highly expressed in the primary stem and the first trifoliate leaves at V1 stage, the soybean G-protein genes are expressed at comparable levels in all different developmental stages and tissue types; root; root hair; stem
Post-translational modification: lipoprotein (N-terminal palmitoylation and myristoylation of GmGa proteins)
Subunits: heterotrimer (existence of subunit-specific heterotrimers of G-proteins in soybean)
Cloning: cloning of heterotrimeric G proteins, DNA and amino acid sequence determination and analysis

Tishchenko, S.; Gabdulkhakov, A.; Tin, U.; Kostareva, O.; Lin, C.; Katanaev, V.L. Crystallization and preliminary X-ray diffraction studies of Drosophila melanogaster Galphao-subunit of heterotrimeric G protein in complex with the RGS domain of CG5036 (2013), Acta Crystallogr. Sect. F, 69, 61-64.
Organisms: Drosophila melanogaster
Subunits: x * 58000, recombinant Galphao-CG5036 complex, SDS-PAGE, x * 38000, recombinant enzyme subunit mutant GalphaoDELTA21, SDS-PAGE, x * 20000, recombinant mutant GalphaoDELTA109, SDS-PAGE
Molecular weight: 20000 Da (x * 58000, recombinant Galphao-CG5036 complex, SDS-PAGE, x * 38000, recombinant enzyme subunit mutant GalphaoDELTA21, SDS-PAGE, x * 20000, recombinant mutant GalphaoDELTA109, SDS-PAGE); 38000 Da (x * 58000, recombinant Galphao-CG5036 complex, SDS-PAGE, x * 38000, recombinant enzyme subunit mutant GalphaoDELTA21, SDS-PAGE, x * 20000, recombinant mutant GalphaoDELTA109, SDS-PAGE); 58000 Da (x * 58000, recombinant Galphao-CG5036 complex, SDS-PAGE, x * 38000, recombinant enzyme subunit mutant GalphaoDELTA21, SDS-PAGE, x * 20000, recombinant mutant GalphaoDELTA109, SDS-PAGE)
Crystal structure: Galphao-subunit of heterotrimeric G protein in complex with the RGS domain of CG5036, method screening, hanging-drop vapour-diffusion method, mixing of 0.0015 ml of 25 mg/ml protein solution containing 20 mM Tris-HCl pH 7.5, 2 mM MgCl2, 150 mM NaCl, 2 mM DTT, with 0.0015 ml of reservoir solution containing 20% PEG 4000, 100 mM HEPES sodium salt, pH 7.5, and equilibration against 0.3 ml of reservoir solution, 8-10 days, 22°C, X-ray diffraction structure determination and analysis at 2.0 A resolution, model fitting and refinement
Cloning: recombinant expression of His6-tagged truncation enzyme mutants GalphaoDELTA21 and GalphaoDELTA109 in Escherichia coli strain M15
Purification: recombinant His6-tagged truncation enzyme mutants GalphaoDELTA21 and GalphaoDELTA109 from Escherichia coli strain M15 by nickel affinity chromatography, for the first followed by anion exchange chromatography and gel filtration

Won, S.; Michkov, A.V.; Krystofova, S.; Garud, A.V.; Borkovich, K.A. Genetic and physical interactions between Galpha subunits and components of the Gbetagamma dimer of heterotrimeric G proteins in Neurospora crassa (2012), Eukaryot. Cell, 11, 1239-1248.
Organisms: Neurospora crassa, Neurospora crassa 74 A-OR23-1A
Function: malfunction (none of the activated Galpha alleles restore female fertility to DELTAgnb-1 mutants, and the gna-3Q208L allele inhibits formation of female reproductive structures, consistent with a need for Galpha proteins to cycle through the inactive GDP-bound form for these processes. During the sexual cycle, DELTAgnb-1 and DELTAgna-1 mutants are male fertile but female sterile, Although these strains produce protoperithecia and trichogynes, their trichogynes have a defect in chemotropism and are not attracted by male cells. DELTAgna-2 and DELTAgna-3 mutants produce protoperithecia and develop perithecia after fertilization with wild-type males. Mutant phenotypes during asexual growth and development, overview) [Neurospora crassa]; relationship between the three Galpha subunits and components of the Gbetagamma dimer, physical interaction between the Gbeta and Ggamma subunits, overview [Neurospora crassa]; physiological function (heterotrimeric G proteins are critical regulators of growth and asexual and sexual development in the filamentous fungus Neurospora crassa, wild-type phenotype during asexual growth and development) [Neurospora crassa]
Variants: construction of several subunit deletion mutants, creation of double mutants lacking one Galpha gene and gnb-1 and introduced constitutively active, GTPase-deficient alleles for each Galpha gene into the DELTAgnb-1 background, phenotypes. Genetic analysis reveals that gna-3 is epistatic to gnb-1 with regard to negative control of submerged conidiation. gnb-1 is epistatic to gna-2 and gna-3 for aerial hyphal height, while gnb-1 appears to act upstream of gna-1 and gna-2 during aerial conidiation. None of the activated Galpha alleles restore female fertility to DELTAgnb-1 mutants, and the gna-3Q208L allele inhibits formation of female reproductive structures, consistent with a need for Galpha proteins to cycle through the inactive GDP-bound form for these processes. Introduction of activated Galpha alleles into the DELTAgnb-1 background restores Galpha protein levels [Neurospora crassa]; Q204L (site-directed mutaggenesis) [Neurospora crassa]; Q205L (site-directed mutaggenesis) [Neurospora crassa]; Q208L (site-directed mutaggenesis) [Neurospora crassa]; R179C (site-directed mutaggenesis) [Neurospora crassa]
Subunits: heteropentamer ((alpha)3(betagamma), three Galpha subunits (GNA-1, GNA-2, and GNA-3), one Gbeta subunit (GNB-1), and one Ggamma subunit (GNG-1), the Gbetagamma dimer interacts with all three Galpha proteins, epistasis between gnb-1 and gna-1, gna-2, and gna-3 for at least one function) [Neurospora crassa]
Cloning: genes gna 1-3 encoding the three subunits of the enzyme, transfection of Neurospora crassa with mutant enzymes [Neurospora crassa]

Enzyme: EC 3.6.5.1: heterotrimeric G-protein GTPase.
Nair 2005, Names used: GTP phosphohydrolase [Mus musculus, Bos taurus]; heterotrimeric G-protein GTPase [Mus musculus, Bos taurus]; transducin [Mus musculus, Bos taurus]
Kerov 2005a, Names used: GTP phosphohydrolase; heterotrimeric G-protein GTPase; transducin
Kerov 2005b, Names used: GTP phosphohydrolase; heterotrimeric G-protein GTPase; transducin
Clark 2006, Protein: Sprague-Dawley rat
Clark 2006, Names used: GTP phosphohydrolase; heterotrimeric G-protein GTPase
Barren 2006, Names used: GTP phosphohydrolase; heterotrimeric G-protein GTPase; transducin
Pina 2004, Names used: cone transducin; GTP phosphohydrolase; heterotrimeric G-protein GTPase
Thomas 2004, Names used: GTP phosphohydrolase; heterotrimeric G-protein GTPase
Digby 2006, Names used: GTP phosphohydrolase; heterotrimeric G-protein GTPase
De Vendittis 1999, Names used: EF-2; EF-G; elongation factor 2; heterotrimeric G-protein GTPase; SsEF-2
Raimo 1995, Names used: elongation factor 2; heterotrimeric G-protein GTPase; SsEF-2
Layden 2008, Protein: GNAS (P04896)
Layden 2008, Names used: heterotrimeric G protein Gsalpha
Wu 2008, Names used: heterotrimeric G-protein GTPase; Rab1; Rab1 GTPase; Rab1a (there are two isoforms, Rab1a and Rab1b)
Shen 2008, Names used: GPA1; GTPase; heterotrimeric G protein alpha subunit
Smith 2009, Names used: Galpha-subunit; GPA1; heterotrimeric G protein
Preuss 2009, Names used: G alpha11 [Mus musculus]; G alphaQ [Mus musculus]; G betagamma [Homo sapiens]; heterotrimeric G protein family [Mus musculus, Homo sapiens]
Dave 2009, Names used: G betagamma [Homo sapiens]; Gs alpha [Rattus norvegicus]; heterotrimeric G-protein [Mus musculus, Homo sapiens, Rattus norvegicus]
Orth 2009, Names used: G alpha i2 [Homo sapiens]; G alpha q [Mus musculus]; heterotrimeric G protein [Mus musculus, Homo sapiens]
Kamitani 2011, Names used: G12; G13; GI; Gq; heterotrimeric GTPase
Anantharaman 2011, Names used: heterotrimeric GTPase
Kozasa 2011, Names used: G12 [Drosophila melanogaster, Homo sapiens, Caenorhabditis elegans]; G13 [Drosophila melanogaster, Homo sapiens, Caenorhabditis elegans]; heterotrimeric G protein [Drosophila melanogaster, Homo sapiens, Caenorhabditis elegans]
Choudhury 2012a, Protein: cv. Jack Seeds, four soybean Galpha proteins GmGalpha1-4
Choudhury 2012a, Names used: heterotrimeric G-protein
Bisht 2011, Protein: cv. Jack Seeds
Bisht 2011, Names used: heterotrimeric G-protein
Tishchenko 2013, Names used: Galphao
Won 2012, Protein: gna-1 (Q05425), gna-2 (Q05424), gna-3 (Q9HFW7) (genes gna 1-3 encoding the three subunits of the enzyme) [Neurospora crassa, Neurospora crassa 74 A-OR23-1A]